CGRP receptor complex
Organism: Rattus norvegicus
Complex Portal accession: CPX-248
Also called: Calcitonin-gene-related peptide receptor, CALCRL/RAMP1; CGRP-R complex; CALRL-RAMP1 complex; Calcitonin-gene-related polypeptide receptor complex; Calcitonin-gene-related peptide receptor complex
Assembly: Heterodimer

A transmembrane, G-protein-coupled signalling receptor complex that serves as receptor for calcitonin gene-related peptides (CGRP). CGRPs are produced in both peripheral and central neurons and are one of the most potent peptide vasodilators known. They are expressed at trigeminal nerve endings that innervate cerebral blood vessels, and this localization, its vasodilatory effect, and other evidence suggest a direct role of CGRPs in migraine. RAMP1 is responsible for transporting CALCRL to the plasma membrane.

Properties: Consisting of the calcitonin receptor-like receptor (CALCRL), a class B G-protein-coupled receptor, and RAMP1, a receptor activity-modifying protein. The ligand binding site resides in the dimerization-interface of the extracellular domains.

Gene Ontology: calcitonin-gene-related polypeptide binding (GO:1990407); calcitonin-gene-related polypeptide receptor signaling pathway (GO:1990408); CGRP receptor complex (GO:1990406); calcitonin gene-related polypeptide receptor activity (GO:0001635); adenylate cyclase-activating G-protein coupled receptor signaling pathway (GO:0007189); G-protein coupled peptide receptor activity (GO:0008528)

Components:
- Calcrl (Calcitonin gene-related peptide type 1 receptor, UniProt Q63118), 1 copy
- Ramp1 processed chain (Receptor activity-modifying protein 1, UniProt Q9JJ74-PRO_0000030170), 1 copy

Ligands: Calcitonin gene-related peptide 1 (CGRP1, CALCA, alpha-type CGRP) (P01256-PRO_0000004066); Calcitonin gene-related peptide 2 (CGRP2, CALCB, beta-type CGRP) (P10093-PRO_0000004093)
Evidence: biological system reconstruction evidence based on orthology evidence used in manual assertion (ECO:0005544)
References: PMID 24115156, PMID 21649645, PMID 18687416